MNXR131305: carboxylesterase

Reaction: L-lysine (MNXM1364268) + floxuridine (MNXM6122) = 5'-L-Lysyl-floxuridine (MNXM166504) + H2O (WATER)
Not balanced or not checked.
Compounds:
- L-lysine (MNXM1364268; chebi:32551), C6H15N2O2, charge 1, SMILES [NH3+]CCCC[C@H]([NH3+])C(=O)[O-]
- floxuridine (MNXM6122; chebi:60761), C9H11FN2O5, charge 0, SMILES O=C1NC(=O)N([C@H]2C[C@H](O)[C@@H](CO)O2)C=C1F
- 5'-L-Lysyl-floxuridine (MNXM166504; sabiorkM:27705)
- H2O (WATER; mnx:WATER), H2O, charge 0, SMILES [H]O[H]
EC numbers: 3.1.1.1 (carboxylesterase)

The same reaction in each source database:
- SABIO-RK 12415: H2O + 5'-L-Lysyl-floxuridine = L-Lysine + 5-Fluorodeoxyuridine
